Network: Activation of XKR8
KEGG network element N01754, Homo sapiens
Type: Reference

Definition:
CASP3 -> XKR8 == BSG,NPTN

Steps:
1. CASP3 activates XKR8.
2. XKR8 forms a complex with BSG,NPTN.

Genes:
* CASP3; caspase 3 (GeneID 836)
* XKR8; XK related 8 (GeneID 55113)
* BSG; basigin (Ok blood group) (GeneID 682)
* NPTN; neuroplastin (GeneID 27020)

Network maps:
* Efferocytosis (nt06535)

Pathways:
* Efferocytosis (hsa04148)

References:
* Kawano M and Nagata S. Efferocytosis and autoimmune disease. Int Immunol 30:551-558 (2018) doi:10.1093/intimm/dxy055
* Suzuki J et al. Xkr8 phospholipid scrambling complex in apoptotic phosphatidylserine exposure. Proc Natl Acad Sci U S A 113:9509-14 (2016) doi:10.1073/pnas.1610403113
